Relations of Homo sapiens SAMHD1 in PhosphoSitePlus, through Pathway Commons

SAMHD1 has its phosphorylation controlled by CDK1 [PMID 18234856, 18669648, 18691976, 18847512, 19276368, 19369195 and 54 more]; CDK2 [PMID 18234856, 18669648, 18691976, 18847512, 19276368, 19369195 and 54 more].